PANK2 (Homo sapiens): relations recorded in Comparative Toxicogenomics Database

PANK2 is affected by (-)-demecolcine [PMID 23649840]; Arsenic [PMID 25304211]; N(alpha)-methyl-L-tryptophan [PMID 31054353]; Vincristine [PMID 23649840]; Zinc deficiency [PMID 18593933]; acrylamide [PMID 32763439]; aflatoxin B1 [PMID 27153756]; all-trans-retinoic acid [PMID 33167477]; aristolochic acid A [PMID 33212167]; benzo[a]pyrene diol epoxide I [PMID 19150397]; caffeine [PMID 35688186]; carbamazepine [PMID 25979313]; cisplatin [PMID 27594783]; cobalt dichloride [PMID 19376846]; dicrotophos [PMID 28302478]; ethyl methanesulfonate [PMID 23649840]; methyl methanesulfonate [PMID 23649840]; methylmercury chloride [PMID 28001369]; nickel atom [PMID 24768652, 25583101]; ozone [PMID 35430440]; paracetamol [PMID 25704631]; piroxicam [PMID 21858171]; quercetin [PMID 21632981]; sunitinib [PMID 31533062]; temozolomide [PMID 31758290].
PANK2 is affected by thimerosal [PMID 27188386]; valproic acid [PMID 27188386, 29154799]; vorinostat [PMID 27188386].